Transport systems of one family in the Transporter Classification Database (Putative transport proteins).

Uncharacterized CAAX protease of 231 aas and 8 TMSs.
Example: bacterium [UP of Candidatus Wolfebacteria]
Protein: AKM78660.1 - hypothetical protein UX70_C0001G0962 - Candidatus Wolfebacteria bacterium GW2011_GWB1_47_1 - 8 TMS

Peptidase A24 of 254 aas and 8 TMSs in a 2 + 4 + 2 arrangement. Homologous to type 4 prepilin-like protein leader peptidases listed under TC#s 3.A.15, 1.A.54 and 3.A.11.
Example: Peptidase A24 of Nocardioides jensenii
Protein: WP_067429597.1 - peptidase A24 - Nocardioides jensenii - 8 TMS

Prepilin peptidase of 259 aas and 8 TMSs
Example: Peptidase of Amycolatopsis kentuckyensis
Protein: WP_086853646.1 - prepilin peptidase - Amycolatopsis kentuckyensis - 8 TMS

The entry described above is The CAAX Protease Self-Immunity (CAAX-PSI) Family (TC 9.B.220).